Ortholog: regulator of V-ATPase in vacuolar membrane protein 2
KEGG ortholog K25485
Symbol: RAV2

[Functional classification]
* KEGG Orthology (KO) > Brite Hierarchies > Protein families: genetic information processing > Membrane trafficking
* Membrane trafficking > Endosome - Lysosome transport > Acidification regulators > RAVE complex

[Genes in model organisms]
* Saccharomyces cerevisiae (budding yeast): RAV2

[References]
* Smardon AM et al. The RAVE complex is essential for stable assembly of the yeast V-ATPase. J Biol Chem 277:13831-9 (2002) PMID:11844802
